Compound: Pristinamycin IB
KEGG compound C11616
Also called: Vernamycin B beta; Efepristin; 4-[N-Methyl-4-(methylamino)-L-phenylalanine]virginiamycin S1

[Properties]
  Formula: C44H52N8O10
  Exact mass: 852.3806
  Mol weight: 852.93

[Cross-references]
  CAS: 57206-54-9
  PubChem: 13781
  ChEBI: 8418
  J-GLOBAL: J136.084A
